Calreticulin (gene CALR, UniProt P52193, BMDBP02020)

Organism: Bos taurus
Type: enzyme
General function: Involved in calcium ion binding
Specific function: Calcium-binding chaperone that promotes folding, oligomeric assembly and quality control in the endoplasmic reticulum (ER) via the calreticulin/calnexin cycle. This lectin interacts transiently with almost all of the monoglucosylated glycoproteins that are synthesized in the ER. Interacts with the DNA-binding domain of NR3C1 and mediates its nuclear export. Involved in maternal gene expression regulation. May participate in oocyte maturation via the regulation of calcium homeostasis.

Associated metabolites
Sucrose; Calcium; Zinc